RPS23A (SGD:S000003350)
GO-CAM causal activity model. Organism: Saccharomyces cerevisiae S288C.

Annotated activities:
- RPS23A acts in maturation of SSU-rRNA from tricistronic rRNA transcript (SSU-rRNA, 5.8S rRNA, LSU-rRNA) [PMID 16246728]
- RPS23A acts in regulation of translational fidelity [PMID 8415737]
- RPS23A has structural constituent of ribosome [PMID 6814480]
Other statements:
- RPS23A (part of cytosolic small ribosomal subunit) [PMID 6814480]